Caption: Inositol phosphate metabolism pathway as defined in the KEGG Pathway database. Highlighted are the enzymes found in the fungi: yellow, enzymes shared between S. pombe and Pneumocystis; red, Pneumocystis-specific enzymes.
Paper: Comparative Genomics of Pneumocystis Species Suggests the Absence of Genes for myo-Inositol Synthesis and Reliance on Inositol Transport and Metabolism. Aleksey Porollo, et al. mBio. 2014 Nov-Dec;5(6):e01834-14. PMC4222102, F3
Pathway figure: Inositol phosphate metabolism pathway as defined in the KEGG Pathway database
